# NR4A2
Organism: Homo sapiens

Complexes listed under this subunit:
NR4A2 x6 [PDB; PDB:6l6q, PDB:8cyo, PDB:6l6l, PDB:7wnh, PDB:5y41, PDB:6dda, PDB:5yd6, PDB:1ovl]